Organism: Homo sapiens

Steps in order:

1. Binding
Reaction: FGFR [integral component of plasma membrane] + FGF [extracellular region] -> FGF:FGFR [plasma membrane]
Where:
  FGFR: family of Homo sapiens FGFR3, FGFR2, FGFR4, FGFR1; Caenorhabditis elegans egl-15; Drosophila melanogaster btl, htl
  FGF: family of Homo sapiens FGF22, FGF18, Q9Y042, FGF2, FGF14, FGF7, FGF13, FGF4, FGF1, FGF20, FGF10, FGF11, FGF21, FGF6, FGF23, FGF3, FGF8, FGF17, FGF9, FGF19, FGF5, FGF16; Drosophila melanogaster pyr, ths, bnl
  FGF:FGFR = complex of FGF, FGFR
Evidence (PubMed): 15689573
Leads to: step 2

2. Binding
Reaction: FGF:FGFR + FGF:FGFR -> FGF:FGFR dimer
Location: plasma membrane
Where:
  FGF:FGFR dimer = complex of FGF:FGFR, FGF:FGFR
Evidence (PubMed): 15689573
Leads to: step 3

3. Autophosphorylation
Reaction: FGFR -> FGFR_p {phosphorylated}
Location: integral component of plasma membrane
Where:
  FGFR_p: family of Homo sapiens FGFR3, FGFR2, FGFR4, FGFR1; Caenorhabditis elegans egl-15; Drosophila melanogaster btl, htl
Evidence (PubMed): 15689573
Leads to: step 4, step 6

4. Binding
Reaction: FRS2 [plasma membrane (extrinsic to internal side of plasma membrane)] + FGF:FGFR_p [plasma membrane] -> (FGF:FGFR_p):FRS2 {form 2} [plasma membrane]
Where:
  FRS2: family of Homo sapiens FRS3, FRS2; Xenopus laevis xFRS2
  FGF:FGFR_p = complex of FGFR_p {phosphorylated}, FGF
  (FGF:FGFR_p):FRS2 {form 2} = complex of FRS2, FGF:FGFR_p
Evidence (PubMed): 15689573
Leads to: step 5

5. Phosphorylation reaction
Reaction: FRS2 -> FRS2_p {phosphorylated}
Location: plasma membrane (extrinsic to internal side of plasma membrane)
Catalysed by: FGFR_p {phosphorylated} [integral component of plasma membrane]
Where:
  FRS2_p: family of Homo sapiens FRS3, FRS2; Xenopus laevis xFRS2
Evidence (PubMed): 15689573
Leads to: step 11

6. Binding
Reaction: FGF:FGFR_p [plasma membrane] + PLC gamma [plasma membrane (extrinsic to internal side of plasma membrane)] -> (FGF:FGFR_P):PLC gamma [plasma membrane]
Where:
  PLC gamma: any of PLCG1, PLCG2
  (FGF:FGFR_P):PLC gamma = complex of PLC gamma, FGF:FGFR_p
Evidence (PubMed): 15689573
Leads to: step 7

7. Hydrolysis
Reaction: PIP2 -> IP3 + DAG
Location: plasma membrane (extrinsic to internal side of plasma membrane)
Catalysed by: PLC gamma
Where:
  PIP2 = 1-phosphatidyl-1D-myo-inositol 4,5-bisphosphate
  IP3 = 1D-myo-inositol 1,4,5-trisphosphate
  DAG = diglyceride
Evidence (PubMed): 15689573
Leads to: step 8

8. Binding
Reaction: DAG + PKC delta -> DAG:PKC delta
Location: plasma membrane (extrinsic to internal side of plasma membrane)
Where:
  PKC delta: any of PRKCD
  DAG:PKC delta = complex of DAG, PKC delta
Evidence (PubMed): 17384583, 15689573, 16216232, 15282562
Leads to: step 9

9. Phosphorylation reaction
Reaction: Raf -> Raf_p {phosphorylated at 338}
Location: cytosol
Catalysed by: PKC delta [plasma membrane (extrinsic to internal side of plasma membrane)]
Where:
  Raf: family of Homo sapiens RAF1, BRAF, ARAF; Caenorhabditis elegans lin-45; Drosophila melanogaster Raf
  Raf_p: family of Homo sapiens RAF1, BRAF, ARAF; Caenorhabditis elegans lin-45; Drosophila melanogaster Raf
Evidence (PubMed): 16216232

10. Binding
Reaction: Grb2 + Sos -> Grb2:Sos {form 1}
Location: plasma membrane (extrinsic to internal side of plasma membrane)
Where:
  Grb2: family of Homo sapiens GRB2; Caenorhabditis elegans sem-5; Drosophila melanogaster drk; Mus musculus Grb2; Xenopus laevis grb2.L
  Sos: family of Homo sapiens SOS1, SOS2; Caenorhabditis elegans sos-1; Drosophila melanogaster Sos
  Grb2:Sos {form 1} = complex of Grb2, Sos
Evidence (PubMed): 15689573
Leads to: step 11

11. Binding
Reaction: FRS2_p {phosphorylated} + Grb2:Sos {form 1} -> (Grb2:Sos):FRS2_p {form 1}
Location: plasma membrane (extrinsic to internal side of plasma membrane)
Where:
  (Grb2:Sos):FRS2_p {form 1} = complex of Grb2:Sos {form 1}, FRS2_p {phosphorylated}
Evidence (PubMed): 15689573
Leads to: step 16, step 12

12. Binding
Reaction: Ras + Sos -> Sos:RAS
Location: plasma membrane (extrinsic to internal side of plasma membrane)
Where:
  Ras: family of Homo sapiens KRAS, HRAS, NRAS; Caenorhabditis elegans let-60; Drosophila melanogaster Ras85D
  Sos:RAS = complex of Sos, Ras
Leads to: step 13

13. Gdp-gtp exchange
Reaction: Ras:GDP {form 1} -> Ras:GTP {form 1}
Location: plasma membrane (extrinsic to internal side of plasma membrane)
Regulated by: Sos
Where:
  Ras:GDP {form 1} = complex of Ras, GDP
  Ras:GTP {form 1} = complex of GTP, Ras
Evidence (PubMed): 15689573
Leads to: step 14, step 15

14. Activation
Reaction: Raf -> Raf_act
Location: cytosol
Regulated by: Ras:GTP {form 1} [plasma membrane (extrinsic to internal side of plasma membrane)]
Where:
  Raf_act: family of Homo sapiens RAF1, BRAF, ARAF; Caenorhabditis elegans lin-45; Drosophila melanogaster Raf
Evidence (PubMed): 11399424, 15689573

15. Binding
Reaction: PI3-kinase [cytosol] + Ras [plasma membrane (extrinsic to internal side of plasma membrane)] -> Ras:PI3-kinase [cytosol]
Where:
  PI3-kinase = complex of PI3-kinase p85-alpha subunit, PI3-kinase p110 subunit
  PI3-kinase p85-alpha subunit: any of PIK3R1
  PI3-kinase p110 subunit: any of PIK3CD, PIK3CB, PIK3CA
  Ras:PI3-kinase = complex of PI3-kinase, Ras
Evidence (PubMed): 15689573

16. Binding
Reaction: Grb2 + Gab1 -> Grb2:Gab1
Location: plasma membrane (extrinsic to internal side of plasma membrane)
Where:
  Gab1: any of GAB1
  Grb2:Gab1 = complex of Gab1, Grb2
Evidence (PubMed): 11353842, 15689573
Leads to: step 17

17. Phosphorylation reaction
Reaction: Gab1 -> Gab1_p {phosphorylated}
Location: plasma membrane (extrinsic to internal side of plasma membrane)
Catalysed by: FRS2_p {phosphorylated}
Where:
  Gab1_p: any of GAB1
Evidence (PubMed): 11353842
Leads to: step 18

18. Binding
Reaction: Gab1_p {phosphorylated} [plasma membrane (extrinsic to internal side of plasma membrane)] + PI3-kinase [cytosol] -> Gab1_p:PI3-kinase [cytosol]
Where:
  Gab1_p:PI3-kinase = complex of PI3-kinase, Gab1_p {phosphorylated}
Evidence (PubMed): 15689573

Participating genes (sub-pathways included) (50): ARAF, BRAF, ELK1, FGF1, FGF10, FGF11, FGF13, FGF14, FGF16, FGF17, FGF18, FGF19, FGF2, FGF20, FGF21, FGF22, FGF23, FGF3, FGF4, FGF5, FGF6, FGF7, FGF8, FGF9, FGFR1, FGFR2, FGFR3, FGFR4, FRS2, FRS3, GAB1, GRB2, HRAS, KRAS, MAP2K1, MAP2K2, MAPK1, MAPK3, NRAS, PIK3CA, PIK3CB, PIK3CD, PIK3R1, PLCG1, PLCG2, PRKCD, Q9Y042, RAF1, SOS1, SOS2
Drosophila melanogaster genes: Dsor1, Raf, Ras85D, Sos, bnl, btl, drk, htl, pyr, rl, ths
Caenorhabditis elegans genes: egl-15, let-60, lin-45, mek-2, mpk-1, sem-5, sos-1
Xenopus laevis genes: grb2.L, xFRS2
Mus musculus genes: Grb2

Name of the pathway: FGF signaling pathway ( FGF signaling pathway )
INOH (Pathway Commons 12) MI0035479; GO: fibroblast growth factor receptor signaling pathway (GO:0008543)

Child pathways:
- ERK cascade ( FGF signaling pathway )

Evidence (PubMed): 15689573